LPS signal transduction via the MyD88-independent pathway
Novel Pharmacologic Approaches to the Management of Sepsis: Targeting the Host Inflammatory Response. Derek S. Wheeler, et al. Recent Pat Inflamm Allergy Drug Discov. ;3(2):96-112. PMC2754156, F4

Candidate Homo sapiens genes, from OCR of the figure and alias matching: LBP, CD14, TRAF6
